MNXR182662: RXN-7904.c.chlamyexp.LINOLENIC_ACID_STEAROYL-COA

Reaction: octadecanoyl-CoA (MNXM1104352) + diphosphate (MNXM11) + AMP (MNXM728294) = (9Z,12Z,15Z)-octadecatrienoate (MNXM1108303) + ATP (MNXM3) + CoA (MNXM727276)
Not balanced or not checked.
Compounds:
- octadecanoyl-CoA (MNXM1104352; chebi:57394), C39H66N7O17P3S, charge -4, SMILES CCCCCCCCCCCCCCCCCC(=O)SCCNC(=O)CCNC(=O)[C@H](O)C(C)(C)COP(=O)([O-])OP(=O)([O-])OC[C@H]1O[C@@H](N2C=NC3=C2N=CN=C3N)[C@H](O)[C@@H]1OP(=O)([O-])[O-]
- diphosphate (MNXM11; chebi:33019), HO7P2, charge -3, SMILES [H]OP(=O)([O-])OP(=O)([O-])[O-]
- AMP (MNXM728294; chebi:456215), C10H12N5O7P, charge -2, SMILES NC1=NC=NC2=C1N=CN2[C@@H]1O[C@H](COP(=O)([O-])[O-])[C@@H](O)[C@H]1O
- (9Z,12Z,15Z)-octadecatrienoate (MNXM1108303; chebi:32387), C18H29O2, charge -1, SMILES CC/C=C\C/C=C\C/C=C\CCCCCCCC(=O)[O-]
- ATP (MNXM3; chebi:30616), C10H12N5O13P3, charge -4, SMILES NC1=NC=NC2=C1N=CN2[C@@H]1O[C@H](COP(=O)([O-])OP(=O)([O-])OP(=O)([O-])[O-])[C@@H](O)[C@H]1O
- CoA (MNXM727276; chebi:57287), C21H32N7O16P3S, charge -4, SMILES CC(C)(COP(=O)([O-])OP(=O)([O-])OC[C@H]1O[C@@H](N2C=NC3=C2N=CN=C3N)[C@H](O)[C@@H]1OP(=O)([O-])[O-])[C@@H](O)C(=O)NCCC(=O)NCCS
EC numbers: 6.2.1.3 (long-chain-fatty-acid--CoA ligase)

The same reaction in each source database:
- ModelSEED rxn38976 (RXN-7904.c.chlamyexp.LINOLENIC_ACID_STEAROYL-COA): ATP + CoA + 5 H+ + Linolenate = PPi + AMP + strcoa
- ModelSEED rxn38979 (RXN-7904.d.chlamyexp.LINOLENIC_ACID_STEAROYL-COA): ATP + CoA + 5 H+ + Linolenate = PPi + AMP + strcoa
